A lipid-related gene of Mus musculus (LIPID MAPS Proteome Database).

EC Number: 2.4.1.79
Catalytic Activity: UDP-N-acetyl-alpha-D-galactosamine + alpha-D- galactosyl-(1->4)-beta-D-galactosyl-(1->4)-beta-D-glucosyl- (1<->1)-ceramide = UDP + N-acetyl-beta-D-galactosaminyl-(1->3)- alpha-D-galactosyl-(1->4)-beta-D-galactosyl-(1->4)-beta-D- glucosyl-(1<->1)-ceramide.
Cofactor: Name=Mg(2+); Xref=ChEBI:CHEBI:18420;
Function: Transfers N-acetylgalactosamine onto globotriaosylceramide. {ECO:0000269 PubMed:9417047}.
Pathway: Protein modification; protein glycosylation.
Similarity: Belongs to the glycosyltransferase 31 family. {ECO:0000305}.
Subcellular Location: Golgi apparatus membrane {ECO:0000250}; Single-pass type II membrane protein {ECO:0000250}.
Tissue Specificity: Detected in brain, ovary, uterus and stomach. {ECO:0000269 PubMed:9417047}.
KEGG pathways: Glycosphingolipid biosynthesis - globo series; Metabolic pathways
GO function: galactosylgalactosylglucosylceramide beta-D-acetylgalactosaminyltransferase activity (IEA); UDP-galactose:beta-N-acetylglucosamine beta-1,3-galactosyltransferase activity (IDA)
GO process: oligosaccharide biosynthetic process (IDA); protein glycosylation (IEA)
GO component: Golgi apparatus (IEA); integral component of membrane (IEA)
Domains: Glycosyl transferase, family 31

Name of this entry: B3galnt1, UDP-GalNAc:betaGlcNAc beta 1,3-galactosaminyltransferase, polypeptide 1 (Mus musculus).